MNXR160704: Phenylpyruvate oxidation chemical

Reaction: H(+) + oxalate + benzaldehyde = 3-phenylpyruvate + O2
Mass and charge balanced.
Compounds:
- H(+) (MNXM1; mnx:PROTON), H, charge 1, SMILES [H+]
- oxalate (MNXM291; chebi:30623), C2O4, charge -2, SMILES O=C([O-])C(=O)[O-]
- benzaldehyde (MNXM371; chebi:17169), C7H6O, charge 0, SMILES O=CC1=CC=CC=C1
- 3-phenylpyruvate (MNXM730221; chebi:18005), C9H7O3, charge -1, SMILES O=C([O-])C(=O)CC1=CC=CC=C1
- O2 (MNXM735438; chebi:15379), O2, charge 0, SMILES O=O

The same reaction in each source database:
- BiGG PHPYROX (Phenylpyruvate oxidation chemical): H+ + Oxalate + Benzaldehyde = O2 O2 + Phenylpyruvate
